OptFlux repository model iCyn731: Carbon fixation in photosynthetic organisms
Organism: an organism that the file does not name
6 reactions and 10 genes.
The model file names no subsystems; reactions are grouped by the subsystem or pathway that their identifiers have in BiGG, VMH, KEGG or MetaCyc, so a group may be only a fragment of its pathway.

reaction | equation | compartment | EC | gene rule | PMID
rxn00018: D-Ribulose 1,5-bisphosphate carboxy-lyase (dimerizing) | H2O + CO2 + D-Ribulose 1,5-bisphosphate ⇌ 2 H+ + 2 3-Phosphoglycerate | carboxysome | 4.1.1.39 | (Cyan7425_3422) and (Cyan7425_3420) | -
rxn01111: ATP:D-ribulose-5-phosphate 1-phosphotransferase | ATP + D-Ribulose5-phosphate → H+ + ADP + D-Ribulose 1,5-bisphosphate | cytosol | 2.7.1.19 | Cyan7425_4240 | -
rxn01334: Sedoheptulose 1,7-bisphosphate D-glyceraldehyde-3-phosphate-lyase | Sedoheptulose 1,7-bisphosphate ⇌ Glycerone-phosphate + D-Erythrose4-phosphate | cytosol | 4.1.2.13 | Cyan7425_2029 | -
rxn00785: D-Fructose 6-phosphate:D-glyceraldehyde-3-phosphate glycolaldehyde | D-fructose-6-phosphate + Glyceraldehyde3-phosphate ⇌ D-Erythrose4-phosphate + D-Xylulose5-phosphate | cytosol | 2.2.1.1 | Cyan7425_4506 or Cyan7425_4511 | -
rxn01345: Sedoheptulose 1,7-bisphosphate 1-phosphohydrolase | H2O + Sedoheptulose 1,7-bisphosphate → Phosphate + Sedoheptulose7-phosphate | cytosol | 3.1.3.37 | (Cyan7425_3429) or (Cyan7425_3502) | -
rxn00548: D-Fructose-6-phosphate D-erythrose-4-phosphate-lyase | Phosphate + D-fructose-6-phosphate → H2O + D-Erythrose4-phosphate + Acetylphosphate | cytosol | 4.1.2.22 | Cyan7425_0802 or Cyan7425_2009 | -